FOXJ1: pathway-derived functional interactions
Reactome functional interaction network. Organism: Homo sapiens.

- FOXJ1 is acted on by [expression control] CTBP2, SREBF1, SUZ12.